Pathway figure: Interleukin-6 in SARS-CoV-2 induced disease: Interactions and therapeutic applications
Paper: Interleukin-6 in SARS-CoV-2 induced disease: Interactions and therapeutic applications. Jamal Majidpoor, et al. Biomed Pharmacother. 2022 Jan;145:112419-112419. PMC8585600, F1
Possible Homo sapiens genes, matched automatically to the figure's text: POR, STAT3, TLR9, ACE2

Caption: Interleukin (IL)−6 receptor/ligand interactions. IL-6 interacts with two types of IL receptors (IL-6Rs): (a) Interaction with membranous form directs classic cis-signaling pathway, whereas interaction with the soluble form (i.e. sIL-6R) promotes trans-signaling pathway (b). The trans-membrane protein gp-130 acts as a subunit for IL-6R, transducing signals toward cytosol. IL-6/IL-6R/gp-130 interactions transduce signals via janus kinas (JAK) and signal transducer and activator of transcription 3 (STAT3). STAT3 is further transferred toward the nucleus in order to promote activation of target gens, such as vascular endothelial growth factor (VEGF) and hypoxia inducible factor (HIF)−1α. Inhibition of membrane-bound and soluble IL-6Rs by agents like acetolizumab is of therapeutic importance in cancer patients and cases with severe acute respiratory syndrome coronavirus 2 (SARS-CoV-2) induced disease. (c) Interleukin (IL)−6 amplifier in patients with SARS-CoV-2 induced disease. The activity of NF-κβ is induced by IL-6/STAT-3. NF-κβ, in turn, promotes IL-6 transcription and its release toward the extracellular milieu. This mechanism of implication will intensify the severity of condition in patients with high activity of IL-6, such what seen in SARS-CoV-2 induced disease. (d) IL-6 inducible effect on SARS-CoV-2 cellular entry. SARS-CoV-2 interacts with angiotensin-converting enzyme 2 (ACE2) receptor in order to enter the cellular cytosol. Recognition of the ACE2 by the virus and its membrane infusion is mediated by cathepsin L. IL-6 induces the activity of ACE2 and cathepsin L, thus facilitating cellular entry of the virus.
